Organism: Oryza sativa subsp. japonica (Rice)

Member: Ferredoxin--NADP reductase, leaf isozyme 1, chloroplastic, gene LFNR1 (Os06g0107700), UniProt P41344, EC 1.18.1.2
  2 reduced [2Fe-2S]-[ferredoxin] + NADP(+) + H(+) = 2 oxidized [2Fe-2S]-[ferredoxin] + NADPH [RHEA:20125]
  Cofactors: FAD
  Location: Plastid, chloroplast stroma. Plastid, chloroplast thylakoid membrane; Peripheral membrane protein; Stromal side
  Function: May play a key role in regulating the relative amounts of cyclic and non-cyclic electron flow to meet the demands of the plant for ATP and reducing power.
  Evidence for the pathway: by similarity
Member: Ferredoxin--NADP reductase, leaf isozyme 2, chloroplastic, gene LFNR2 (LOC_Os02g01340), UniProt Q6ZFJ3, EC 1.18.1.2
  2 reduced [2Fe-2S]-[ferredoxin] + NADP(+) + H(+) = 2 oxidized [2Fe-2S]-[ferredoxin] + NADPH [RHEA:20125]
  Cofactors: FAD
  Location: Plastid, chloroplast stroma. Plastid, chloroplast thylakoid membrane; Peripheral membrane protein; Stromal side
  Evidence for the pathway: by similarity
Member: Ferredoxin--NADP reductase, root isozyme, chloroplastic, gene Os03g0784700, UniProt P41345, EC 1.18.1.2
  2 reduced [2Fe-2S]-[ferredoxin] + NADP(+) + H(+) = 2 oxidized [2Fe-2S]-[ferredoxin] + NADPH [RHEA:20125]
  Cofactors: FAD
  Location: Plastid, chloroplast
Member: Ferredoxin--NADP reductase, embryo isozyme, chloroplastic, gene Os07g0147900, UniProt O23877, EC 1.18.1.2
  2 reduced [2Fe-2S]-[ferredoxin] + NADP(+) + H(+) = 2 oxidized [2Fe-2S]-[ferredoxin] + NADPH [RHEA:20125]
  Cofactors: FAD
  Location: Plastid, chloroplast

Pathway: photosynthesis (energy metabolism) in Oryza sativa subsp. japonica (Rice).
